Curated chemical-gene interactions, Comparative Toxicogenomics Database
Organism: Ovis aries

The compound results in increased expression of mRNA:
- ABCA1, LIPE, SREBF1, STAR (PMID 31006824)
- FASN (PMID 38630605)

The compound results in increased expression of protein:
- ABCA1 (PMID 31006824)

Interactions in context:
- RXRA protein affects the reaction [the compound results in increased expression of ABCA1 mRNA] (PMID 31006824)
- [the compound co-treated with [triphenyltin chloride results in increased abundance of triphenyltin]] results in increased expression of ABCA1 protein (PMID 35998708)
- UVI 3003 inhibits the reaction [the compound results in increased expression of ABCA1 mRNA] (PMID 31006824)
- UVI 3003 inhibits the reaction [the compound results in increased expression of ABCA1 protein] (PMID 31006824)
- RXRA protein affects the reaction [the compound results in increased expression of STAR mRNA] (PMID 31006824)
- RXRA protein affects the reaction [the compound results in increased expression of STAR protein] (PMID 31006824)
- [the compound co-treated with [triphenyltin chloride results in increased abundance of triphenyltin]] results in increased expression of STAR protein (PMID 35998708)
- UVI 3003 inhibits the reaction [the compound results in increased expression of STAR mRNA] (PMID 31006824)

Effects on cell and tissue processes:
- the compound results in decreased cholesterol biosynthetic process, in Theca Cells, Intracellular Space (PMID 31006824)
- SR9243 inhibits the reaction [the compound results in increased lipid droplet formation], in Ovary, Theca Cells (PMID 38630605)
- [the compound results in increased neutral lipid biosynthetic process] which results in increased lipid droplet formation, in Ovary, Theca Cells (PMID 38630605)
- the compound results in increased negative regulation of cholesterol biosynthetic process, in Ovary, Theca Cells (PMID 38630605)
- the compound results in increased neutral lipid biosynthetic process, in Ovary, Theca Cells (PMID 38630605)
- the compound results in increased positive regulation of triglyceride biosynthetic process, in Ovary, Theca Cells (PMID 38630605)

Compound: tributyltin (MeSH C011559)
